Pathway figure: Comprehensive analysis of oncogenic fusions in mismatch repair deficient colorectal carcinomas by sequential DNA and RNA next generation sequencing
Paper: Comprehensive analysis of oncogenic fusions in mismatch repair deficient colorectal carcinomas by sequential DNA and RNA next generation sequencing. Jing Wang, et al. J Transl Med. 2021;19:433. PMC8522100, F2
Text mining of the figure suggests these Homo sapiens genes: NTRK1, NTRK3, ALK, BRAF, RET

Caption: Schematic representation showing the activation of RTK-RAS signaling pathway by 22 gene fusions in our colorectal carcinoma cohort. All of the detected gene rearrangements within NTRK1, NTRK3, ALK, RET, MET, BRAF and MAPK1 are targetable with currently available small molecule kinase inhibitors
